Pyrroloquinoline quinone biosynthesis in Cronobacter sakazakii (strain ATCC BAA-894) (Enterobacter sakazakii)

Class: Cofactor biosynthesis

Member: Pyrroloquinoline-quinone synthase, gene pqqC (ESA_02994), UniProt A7MN58, EC 1.3.3.11
  6-(2-amino-2-carboxyethyl)-7,8-dioxo-1,2,3,4,7,8-hexahydroquinoline-2,4-dicarboxylate + 3 O2 = pyrroloquinoline quinone + 2 H2O2 + 2 H2O + H(+) [RHEA:10692]
  Evidence for the pathway: by sequence model
